Left side:
- a ganglioside GT2 (d18:1(4E)) [β-GalNAc-(1→4)-[α-Neu5Ac-(2→8)-α-Neu5Ac-(2→8)-α-Neu5Ac-(2→3)]-β-Gal-(1→4)-β-Glc-(1→1')-Cer(3−)]: CHEBI:87788; formula C72H117N5O42R, charge -3; SMILES *C(=O)N[C@@H](CO[C@@H]1O[C@H](CO)[C@@H](O[C@@H]2O[C@H](CO)[C@H](O[C@@H]3O[C@H](CO)[C@H](O)[C@H](O)[C@H]3NC(C)=O)[C@H](O[C@]3(C(=O)[O-])C[C@H](O)[C@@H](NC(C)=O)[C@H]([C@H](O)[C@@H](CO)O[C@]4(C(=O)[O-])C[C@H](O)[C@@H](NC(C)=O)[C@H]([C@H](O)[C@@H](CO)O[C@]5(C(=O)[O-])C[C@H](O)[C@@H](NC(C)=O)[C@H]([C@H](O)[C@H](O)CO)O5)O4)O3)[C@H]2O)[C@H](O)[C@H]1O)[C@H](O)/C=C/CCCCCCCCCCCCC
- UDP-alpha-D-galactose [UDP-α-D-galactose(2−)]: CHEBI:66914; formula C15H22N2O17P2, charge -2; SMILES O=c1ccn([C@@H]2O[C@H](COP(=O)([O-])OP(=O)([O-])O[C@H]3O[C@H](CO)[C@H](O)[C@H](O)[C@H]3O)[C@@H](O)[C@H]2O)c(=O)[nH]1
Right side:
- a ganglioside GT1c (d18:1(4E)) [β-Gal-(1→3)-β-GalNAc-(1→4)-[α-Neu5Ac-(2→8)-α-Neu5Ac-(2→8)-α-Neu5Ac-(2→3)]-β-Gal-(1→4)-β-Glc-(1↔1')-Cer(3−)]: CHEBI:87789; formula C78H127N5O47R, charge -3; SMILES *C(=O)N[C@@H](CO[C@@H]1O[C@H](CO)[C@@H](O[C@@H]2O[C@H](CO)[C@H](O[C@@H]3O[C@H](CO)[C@H](O)[C@H](O[C@@H]4O[C@H](CO)[C@H](O)[C@H](O)[C@H]4O)[C@H]3NC(C)=O)[C@H](O[C@]3(C(=O)[O-])C[C@H](O)[C@@H](NC(C)=O)[C@H]([C@H](O)[C@@H](CO)O[C@]4(C(=O)[O-])C[C@H](O)[C@@H](NC(C)=O)[C@H]([C@H](O)[C@@H](CO)O[C@]5(C(=O)[O-])C[C@H](O)[C@@H](NC(C)=O)[C@H]([C@H](O)[C@H](O)CO)O5)O4)O3)[C@H]2O)[C@H](O)[C@H]1O)[C@H](O)/C=C/CCCCCCCCCCCCC
- UDP [UDP(3−)]: CHEBI:58223; formula C9H11N2O12P2, charge -3; SMILES O=c1ccn([C@@H]2O[C@H](COP(=O)([O-])OP(=O)([O-])[O-])[C@@H](O)[C@H]2O)c(=O)[nH]1
- H(+) [hydron]: CHEBI:15378; formula H, charge 1; SMILES [H+]
Reaction SMILES (left to right): *C(=O)N[C@@H](CO[C@@H]1O[C@H](CO)[C@@H](O[C@@H]2O[C@H](CO)[C@H](O[C@@H]3O[C@H](CO)[C@H](O)[C@H](O)[C@H]3NC(C)=O)[C@H](O[C@]3(C(=O)[O-])C[C@H](O)[C@@H](NC(C)=O)[C@]([H])([C@H](O)[C@@H](CO)O[C@]4(C(=O)[O-])C[C@H](O)[C@@H](NC(C)=O)[C@]([H])([C@H](O)[C@@H](CO)O[C@]5(C(=O)[O-])C[C@H](O)[C@@H](NC(C)=O)[C@]([H])([C@H](O)[C@H](O)CO)O5)O4)O3)[C@H]2O)[C@H](O)[C@H]1O)[C@H](O)/C=C/CCCCCCCCCCCCC.O=C1C=CN([C@@H]2O[C@H](COP(=O)([O-])OP(=O)([O-])O[C@H]3O[C@H](CO)[C@H](O)[C@H](O)[C@H]3O)[C@@H](O)[C@H]2O)C(=O)N1>>*C(=O)N[C@@H](CO[C@@H]1O[C@H](CO)[C@@H](O[C@@H]2O[C@H](CO)[C@H](O[C@@H]3O[C@H](CO)[C@H](O)[C@H](O[C@@H]4O[C@H](CO)[C@H](O)[C@H](O)[C@H]4O)[C@H]3NC(C)=O)[C@H](O[C@]3(C(=O)[O-])C[C@H](O)[C@@H](NC(C)=O)[C@]([H])([C@H](O)[C@@H](CO)O[C@]4(C(=O)[O-])C[C@H](O)[C@@H](NC(C)=O)[C@]([H])([C@H](O)[C@@H](CO)O[C@]5(C(=O)[O-])C[C@H](O)[C@@H](NC(C)=O)[C@]([H])([C@H](O)[C@H](O)CO)O5)O4)O3)[C@H]2O)[C@H](O)[C@H]1O)[C@H](O)/C=C/CCCCCCCCCCCCC.O=C1C=CN([C@@H]2O[C@H](COP(=O)([O-])OP(=O)([O-])[O-])[C@@H](O)[C@H]2O)C(=O)N1.[H+]
Status: approved, chemically balanced.

These participants make up RHEA:47584: a ganglioside GT2 (d18:1(4E)) + UDP-alpha-D-galactose = a ganglioside GT1c (d18:1(4E)) + UDP + H(+)
Cross-references: MetaCyc RXN-18295; KEGG R05953
Specific form of: a ganglioside GT2 + UDP-alpha-D-galactose = a ganglioside GT1c + UDP + H(+) (RHEA:77431)
